superpathway of pyrimidine ribonucleosides degradation

Source: MetaCyc pathway diagram

Identifier: PWY-7209

Processes:
1. cytidine + H2O + H+ => uridine + ammonium
   catalysed by: YLR245C; AT2G19570 (needs or is activated by Zn2+) (inhibited by ammonium, o-phenanthroline, uridine); Cdd (needs or is activated by Zn2+) (inhibited by 5-fluoropyrimidin-2-one-ribonucleoside, pyrimidin-2-one-ribonucleoside); cytidine deaminase; Cdd
2. uridine + phosphate <=> α-D-ribose-1-phosphate + uracil
   catalysed by: Udp (needs or is activated by K+) (inhibited by an acyclonucleoside analogue, ATP, phosphate, uracil, α-D-ribose-1-phosphate, a benzylacyclouridine); uridine phosphorylase; PpnP; uridine phosphorylase 1; Pdp
3. NADPH + H+ + uracil <=> NADP+ + 5,6-dihydrouracil
   catalysed by: dihydropyrimidine dehydrogenase; DHPDH [plastid]; PydA; dihydropyrimidine dehydrogenase [NADP(+)]
4. H2O + 5,6-dihydrouracil <=> 3-ureidopropanoate + H+
   catalysed by: DHP; dihydropyrimidinase; PydB (needs or is activated by 5,6-dihydrouracil); dihydropyrimidase
5. 3-ureidopropanoate + 2 H+ + H2O => β-alanine + ammonium + CO2
   catalysed by: β-ureidopropionase; PydC; BUP-1; β-ureidopropionase (needs or is activated by Zn2+) (inhibited by Cu2+, iodoacetamide, p-chloromercuriphenylsulfonate, 2-(2,6-dinitrophenoxy)-propanoate, (2S)-2-phenylpropanoate, 3-(carbamoylamino)-2-methylpropanoate, 3-phenylpropanoate, coronatine)
